GREB1
Type: protein
Organism: Homo sapiens
Identifier: Q4ZG55
Protein name: Protein GREB1

Targets:
1. GREB1 up-regulates Proliferation (phenotype) (indirect). PMID 30154312
2. GREB1 down-regulates the activity of SMAD2 by binding. PMID 31462641
3. GREB1 down-regulates the activity of SMAD3 by binding. PMID 31462641